Reaction: H(+) (MNXM1) + sulfate (MNXM58) + DERMATAN-L-IDURONATE (MNXM729677) = Dermatan-sulfate-L-IdoA2S (MNXM739880) + H2O (WATER)
Mass and charge balanced.
Compounds:
- H(+) (MNXM1; mnx:PROTON), H, charge 1, SMILES [H+]
- sulfate (MNXM58; chebi:16189), O4S, charge -2, SMILES O=S(=O)([O-])[O-]
- DERMATAN-L-IDURONATE (MNXM729677; seedM:cpd26849), C54H80N3O44*3, charge -2, SMILES [*][NH2+][C@@H](CO[C@@H]1OC[C@@H](O[C@@H]2O[C@H](CO)[C@H](O)[C@H](O[C@@H]3O[C@H](CO)[C@H](O)[C@H](O[C@@H]4O[C@@H](C(=O)[O-])[C@@H](O[C@@H]5O[C@H](CO)[C@H](O)[C@H](O[C@@H]6O[C@@H](C(=O)[O-])[C@@H](O[C@@H]7O[C@H](CO)[C@H](O)[C@H](O[C@@H]8O[C@@H](C(=O)[O-])[C@@H](O[*])[C@H](O)[C@H]8O)[C@H]7NC(C)=O)[C@H](O)[C@H]6O)[C@H]5NC(C)=O)[C@H](O)[C@H]4O)[C@H]3O)[C@H]2O)[C@H](O)[C@H]1O)C([*])=O
- Dermatan-sulfate-L-IdoA2S (MNXM739880; seedM:cpd26951), C54H79N3O47S*3, charge -3, SMILES [*][NH2+][C@@H](CO[C@@H]1OC[C@@H](O[C@@H]2O[C@H](CO)[C@H](O)[C@H](O[C@@H]3O[C@H](CO)[C@H](O)[C@H](O[C@@H]4O[C@H](C(=O)[O-])[C@@H](O[C@@H]5O[C@H](CO)[C@H](O)[C@H](O[C@@H]6O[C@@H](C(=O)[O-])[C@@H](O[C@@H]7O[C@H](CO)[C@H](O)[C@H](OC8O[C@@H](C(=O)[O-])[C@@H](O[*])[C@H](O)[C@H]8O)[C@H]7NC(C)=O)[C@H](O)[C@H]6OS(=O)(=O)[O-])[C@H]5NC(C)=O)[C@H](O)[C@H]4O)[C@H]3O)[C@H]2O)[C@H](O)[C@H]1O)C([*])=O
- H2O (WATER; mnx:WATER), H2O, charge 0, SMILES [H]O[H]

The same reaction in each source database:
- ModelSEED: H2O + Dermatan-sulfate-L-IdoA2S = Sulfate + H+ + DERMATAN-L-IDURONATE

Names: iduronate-2-sulfate sulfatase; 2-sulfo-L-iduronate 2-sulfatase; L-iduronate 2-sulfate sulfatase; L-iduronate-2-sulfate 2-sulfohydrolase; L-idurono sulfate sulfatase; L-iduronosulfatase; RXN-11569.c; chondroitinsulfatase; iduronate sulfatase; iduronate sulfate sulfatase; iduronate-2-sulfatase; iduronide-2-sulfate sulfatase; idurono-2-sulfatase; sulfo-L-iduronate sulfatase; sulfoiduronate sulfohydrolase; RXN-11569.l
EC numbers: 3.1.6.13 (iduronate-2-sulfatase)
Source identifiers: ModelSEED rxn21957, ModelSEED rxn21958
MetaNetX MNXR176096
